# C1y-C8y:*-*:C1y+C8y+O1a-C8y+C8y+O1a; C1y-C8y:*-*:C1y+C8y+O1a-C8y+C8y+O1a
KEGG reaction class RC02454 (atom-type changes at the reaction centre, the different atoms and the matched atoms)

Substrate-product pairs:
  cis-4,5-Dihydroxy-4,5-dihydropyrene / 4,5-Dihydroxypyrene
  Benzo[a]pyrene-cis-4,5-dihydrodiol / 4,5-Dihydroxybenzo[a]pyrene
  11,12-Dihydroxybenzo[a]pyrene / Benzo[a]pyrene-cis-11,12-dihydrodiol
  11,12-Dihydroxybenzo[a]pyrene / Benzo[a]pyrene-trans-11,12-dihydrodiol

Reactions:
  cis-4,5-Dihydroxy-4,5-dihydropyrene + NAD+ <=> 4,5-Dihydroxypyrene + NADH + H+ (R09162)
  Benzo[a]pyrene-cis-4,5-dihydrodiol <=> 4,5-Dihydroxybenzo[a]pyrene (R09205)
  Benzo[a]pyrene-trans-11,12-dihydrodiol <=> 11,12-Dihydroxybenzo[a]pyrene (R09212)
  Benzo[a]pyrene-cis-11,12-dihydrodiol <=> 11,12-Dihydroxybenzo[a]pyrene (R09216)

Pathways:
  Polycyclic aromatic hydrocarbon degradation (rn00624)
  Microbial metabolism in diverse environments (rn01120)

Orthologs:
  cis-1,2-dihydro-1,2-dihydroxynaphthalene/dibenzothiophene dihydrodiol dehydrogenase [EC:1.3.1.29 1.3.1.60] (K14582)
